dTDP-2,3,6-trideoxy-3-C-methyl-4-O-methyl-3-nitroso-beta-L-arabino-hexopyranose (cpd31334) in ModelSEED biochemistry

formula C18H27N3O14P2, charge -2, mass 573.1125; SMILES CO[C@H]1[C@H](C)O[C@H](OP(=O)([O-])OP(=O)([O-])OC[C@H]2O[C@@H](n3cc(C)c(=O)[nH]c3=O)C[C@@H]2O)C[C@]1(C)N=O; InChIKey IKOVYVWEGRIBDT-JGQKHYKVSA-L

KEGG C20767; MetaCyc CPD-16428; ChEBI 77142

Formed in:
- NADPH + O2 + H+ + dTDP-N-hydroxy-beta-L-evernosamine => 2 H2O + NADP + dTDP-2,3,6-trideoxy-3-C-methyl-4-O-methyl-3-nitroso-beta-L-arabino-hexopyranose (rxn40407)
- 2 NADPH + 2 O2 + H+ + dTDP-beta-L-evernosamine => 3 H2O + 2 NADP + dTDP-2,3,6-trideoxy-3-C-methyl-4-O-methyl-3-nitroso-beta-L-arabino-hexopyranose (rxn40408, EC 1.14.13.187)
Consumed in:
- O2 + Donor-H2 + dTDP-2,3,6-trideoxy-3-C-methyl-4-O-methyl-3-nitroso-beta-L-arabino-hexopyranose <=> H2O + Acceptor + dTDP-beta-L-evernitrose (rxn43498)
- O2 + 2 H+ + Donor-H2 + dTDP-2,3,6-trideoxy-3-C-methyl-4-O-methyl-3-nitroso-beta-L-arabino-hexopyranose <=> H2O + Sulfur-Acceptors + dTDP-beta-L-evernitrose (rxn51201)